Transport, chloroplast in Plasmodium falciparum 3D7
Subsystem of iAM_Pf480, a genome-scale metabolic model of Plasmodium falciparum 3D7. It holds 17 reactions and 2 genes.
The model file names no subsystems; reactions are grouped by the subsystem or pathway that their identifiers have in BiGG, VMH, KEGG or MetaCyc, so a group may be only a fragment of its pathway.

1. Dimethylallyl-diphosphate transport
   Dimethylallyl diphosphate [chloroplast] <=> Dimethylallyl diphosphate [cytosol]
   MetaNetX MNXR97526

2. S-adenosyl methionine transport from the cytosol to the plastid
   S-Adenosyl-L-methionine [cytosol] <=> S-Adenosyl-L-methionine [chloroplast]

3. Glyceraldehyde 3-phosphate transport via triose-phosphate translocator (from chloroplast)
   Glyceraldehyde 3-phosphate [cytosol] + Phosphate [chloroplast] <=> Glyceraldehyde 3-phosphate [chloroplast] + Phosphate [cytosol]
   Genes: PPT [PF3D7_0530200] and TPT [PF3D7_0508300]
   MetaNetX MNXR99895

4. CMP transport via diffusion, chloroplast
   CMP [cytosol] <=> CMP [chloroplast]
   MetaNetX MNXR96806

5. CO2 chloroplast transport
   CO2 [cytosol] <=> CO2 [chloroplast]
   MetaNetX MNXR96810

6. H2O transport, chloroplast
   H2O [cytosol] <=> H2O [chloroplast]
   Rhea 29668, 29669; MetaNetX MNXR98641

7. CoA transporter, chloroplast
   Coenzyme A [cytosol] <=> Coenzyme A [chloroplast]
   MetaNetX MNXR96815

8. Fatty acid transport (16:0)
   Hexadecanoate (n-C16:0) [chloroplast] <=> Hexadecanoate (n-C16:0) [cytosol]
   Rhea 45257, 45256; MetaNetX MNXR99101

9. Coproporphyrinogen III transport from the cytosol to the chloroplast
   Coproporphyrinogen III [cytosol] <=> Coproporphyrinogen III [chloroplast]

10. CTP transport via diffusion, chloroplast
   CTP [cytosol] <=> CTP [chloroplast]
   MetaNetX MNXR96946

11. Isopentenyl-diphosphate transport
   Isopentenyl diphosphate [chloroplast] <=> Isopentenyl diphosphate [cytosol]
   MetaNetX MNXR100876

12. Phosphoenolpyruvate:Pi antiporter, chloroplast
   Phosphoenolpyruvate [cytosol] + Phosphate [chloroplast] <=> Phosphoenolpyruvate [chloroplast] + Phosphate [cytosol]
   Genes: PPT [PF3D7_0530200] and TPT [PF3D7_0508300]
   MetaNetX MNXR102490

13. Nadh transport, chloroplast
   Nicotinamide adenine dinucleotide - reduced [cytosol] => Nicotinamide adenine dinucleotide - reduced [chloroplast]
   MetaNetX MNXR101881

14. NADPH transport
   Nicotinamide adenine dinucleotide phosphate - reduced [chloroplast] <=> Nicotinamide adenine dinucleotide phosphate - reduced [cytosol]
   MetaNetX MNXR101894

15. NADP transport  by free diffusion, chloroplast
   Nicotinamide adenine dinucleotide phosphate [cytosol] <=> Nicotinamide adenine dinucleotide phosphate [chloroplast]
   MetaNetX MNXR101896

16. Nad transport, chloroplast
   Nicotinamide adenine dinucleotide [cytosol] <=> Nicotinamide adenine dinucleotide [chloroplast]
   MetaNetX MNXR101900

17. O2 transport (diffusion), chloroplast
   O2 [cytosol] <=> O2 [chloroplast]
   MetaNetX MNXR102090

Genes: PPT, TPT